MNXR116340: RXN-10127.c

Reaction: H(+) (MNXM1) + O2 (MNXM735438) + NADPH (MNXM738702) + 2-chlorophenol (MNXM8057) = 3-chlorocatechol (MNXM2934) + NADP(+) (MNXM5) + H2O (WATER)
Mass and charge balanced.
EC numbers: 1.14.13.-; 1.14.13.7 (phenol 2-monooxygenase (NADPH))

The same reaction in each source database:
- MetaCyc RXN-10127: 2-chlorophenol + dioxygen + NADPH + H+ => 3-chlorocatechol + H2O + NADP+
- ModelSEED rxn20873 (RXN-10127.c): NADPH + O2 + H+ + 2-Chlorophenol = H2O + NADP + 3-Chlorocatechol
